Reaction: an (11Z)-Delta(11)-fatty acyl-CoA + 2 an oxidized b-type cytochrome + 2 H2O = 2 a reduced b-type cytochrome + an acyl-CoA + O2
Not balanced or not checked.
Compounds:
- an (11Z)-Delta(11)-fatty acyl-CoA (MNXM146526; chebi:84947), C33H51N7O17P3S*, charge -4, SMILES [*]/C=C\CCCCCCCCCC(=O)SCCNC(=O)CCNC(=O)[C@H](O)C(C)(C)COP(=O)([O-])OP(=O)([O-])OC[C@H]1O[C@@H](N2C=NC3=C2N=CN=C3N)[C@H](O)[C@@H]1OP(=O)([O-])[O-]
- an oxidized b-type cytochrome (MNXM726594; metacycM:Cytochromes-B-Oxidized), C34H30FeN4O4*, charge -1, SMILES [*][Fe-]123N4C5=CC6=[N+]1C(=CC1=C(C=C)C(C)=C(C=C7C(C)=C(CCC(=O)[O-])C(=[N+]72)C=C4C(CCC(=O)[O-])=C5C)N13)C(C)=C6C=C
- H2O (WATER; mnx:WATER), H2O, charge 0, SMILES [H]O[H]
- a reduced b-type cytochrome (MNXM726611; metacycM:Cytochromes-B-Reduced), C34H30FeN4O4*, charge -2, SMILES [*][Fe-2]123N4C5=CC6=[N+]1C(=CC1=C(C=C)C(C)=C(C=C7C(C)=C(CCC(=O)[O-])C(=[N+]72)C=C4C(CCC(=O)[O-])=C5C)N13)C(C)=C6C=C
- an acyl-CoA (MNXM729253; metacycM:ACYL-COA), C22H31N7O17P3S*, charge -4, SMILES [*]C(=O)SCCNC(=O)CCNC(=O)[C@H](O)C(C)(C)COP(=O)([O-])OP(=O)([O-])OC[C@H]1O[C@@H](N2C=NC3=C2N=CN=C3N)[C@H](O)[C@@H]1OP(=O)([O-])[O-]
- O2 (MNXM735438; chebi:15379), O2, charge 0, SMILES O=O

The same reaction in each source database:
- MetaCyc: an acyl-CoA + 2 a ferrocytochrome b5 + dioxygen + 2 H+ => an (11Z)-enoyl-CoA + 2 a ferricytochrome b5 + 2 H2O

Names: acyl-CoA 11-(Z)-desaturase
EC numbers: 1.14.19.5 (acyl-CoA 11-(Z)-desaturase)
Source identifiers: MetaCyc 1.14.19.5-RXN
MetaNetX MNXR114939
